Candidate Homo sapiens genes, from OCR of the figure and alias matching: NFKB1, NFKBIA, SLC2A3, NFKB2, IKBKE, PFKM, TP53, REL, SETD2, OGT, G6PD, RELB, RELA

Caption: In normal cells, p53 suppresses glycolysis by inducing expression of TIGAR and inhibiting expression of glycolytic genes such as hexokinase II, phosphoglycerate mutase, and glucose transporter 3 (GLUT3). p53 also inhibits the diversion of glucose flux to the anabolic pentose phosphate pathway (PPP) by binding to and inhibiting glucose-6-phosphate dehydrogenase (G6PD). Loss-of-function of p53 in tumor cells increases glucose uptake, aerobic glycolysis, and PPP flux. PPP flux produces reducing agents for macromolecule biosynthesis and reactive oxygen species (ROS) neutralization. 2∼5% glucose is shunted to the HBP that produce UDP-GlcNAc, a substrate for OGT. OGT inhibits ubiquitin-mediated degradation of p53 by direct O-GlcNAcylation. OGT also potentiates NF-κB signaling by O-GlcNAcylation and activation of IKKβ, which triggers phosphorylation of IκBα and releasing of NF-κB to the nucleus to promote transcription of glucose transporters and HIF-1. HIF-1 increases expression of glycolytic genes to promote tumor growth. Finally, O-GlcNAcylation of the critical glycolytic enzyme PFK-1 reduces its enzyme activity (red arrow) and redirects glucose flux through the PPP, thereby conferring a selective growth advantage on cancer cells.
Paper: Cracking the O-GlcNAc Code in Metabolism. Hai-Bin Ruan, et al. Trends Endocrinol Metab. ;24(6):301-309. PMC3783028, Figure 3
Pathway figure: Cracking the O-GlcNAc Code in Metabolism
